Organism: Homo sapiens
Source: UniProt family, family

Members (21):
1. H2BC1, H2BC11, H2BC12, H2BC12L, H2BC13, H2BC14, H2BC15, H2BC17, H2BC18, H2BC19P, H2BC20P, H2BC21, H2BC26, H2BC3, H2BC5, H2BC7, H2BC9, H2BK1, H2BN1, H2BW1, H2BW2

Category: Histone H2B